A biochemical reaction

## Equation
(R)-3-(3,4-Dihydroxyphenyl)lactate + NADP+ <=> 3-(3,4-Dihydroxyphenyl)pyruvate + NADPH + H+

## Compounds
  NADPH (C00005, C21H30N7O17P3)
  NADP+ (C00006, C21H29N7O17P3)
  H+ (C00080, H)
  3-(3,4-Dihydroxyphenyl)pyruvate (C04045, C9H8O5)
  (R)-3-(3,4-Dihydroxyphenyl)lactate (C22038, C9H10O5)

## Substrate-product pairs
  3-(3,4-Dihydroxyphenyl)pyruvate / (R)-3-(3,4-Dihydroxyphenyl)lactate (RC00031)

## Pathways
  Tyrosine metabolism (map00350)
  Metabolic pathways (map01100)

Name of this reaction: (R)-3-(4-hydroxyphenyl)lactate:NADP+ oxidoreductase
KEGG reaction R12252

## Enzymes
  hydroxyphenylpyruvate reductase (EC 1.1.1.237)

## Orthologs
  hydroxyphenylpyruvate reductase (HPPR, K18606)

## Cross-references
  RHEA: 57707
